Organism: Sinorhizobium meliloti 1021
Source: RegPrecise 3
Regulator type: Transcription factor
Regulation mode: repressor (activator)
Size: 33 genes in 10 operons
Method: comparative genomics reconstruction; positions are relative to the first gene's start codon

Regulated operons:
Operon adhA
  Site: TCTTTGATGCCCGTCAAGGA at -126 (score 4.9)
  adhA (SMa1296): Alcohol dehydrogenase (EC 1.1.1.1), zinc containing
Operon ctaC-ctaD-ctaB-ctaX-ctaG-ctaE
  Site: GGTTTGATCCTGATCAAGCG at -38 (score 5.5)
  ctaC (SMc00009): Cytochrome c oxidase polypeptide II (EC 1.9.3.1)
  ctaD (SMc00010): Cytochrome c oxidase polypeptide I (EC 1.9.3.1)
  ctaB (SMc00450): Heme O synthase, protoheme IX farnesyltransferase (EC 2.5.1.-) COX10-CtaB
  ctaX (SMc00130): Hypothetical protein in cta gene cluster
  ctaG (SMc00012): Cytochrome oxidase biogenesis protein Cox11-CtaG, copper delivery to Cox1
  ctaE (SMc00013): Cytochrome c oxidase polypeptide III (EC 1.9.3.1)
Operon hspC2
  Site: TCTTTGACGCCGGTCAATGA at -172 (score 4.9)
  hspC2 (SMa1118): Small heat shock protein
Operon napE-napF-napD-napA-napB-napC
  Site: TAATTGACGGAAATCAATTT at -131 (score 4.7)
  napE (SMa1241): Periplasmic nitrate reductase component NapE
  napF (SMa1240): Periplasmic nitrate reductase, ferredoxin-type protein NapF
  napD (SMa1239): Periplasmic nitrate reductase component NapD
  napA (SMa1236): Periplasmic nitrate reductase precursor (EC 1.7.99.4)
  napB (SMa1233): Nitrate reductase cytochrome c550-type subunit
  napC (SMa1232): Cytochrome c-type protein NapC
Operon hemA
  Site: TGCTTGACTTCGATCGATGT at -291 (score 4.3)
  hemA (SMc03104): 5-aminolevulinate synthase (EC 2.3.1.37)
Operon nosR-nosZ-nosD-nosF-nosY-nosL-nosX
  Site: AAGTTGATCTGGCGCAAAGA at -83 (score 4.7)
  nosR (SMa1179): Nitrous oxide reductase maturation protein NosR
  nosZ (SMa1182): Nitrous-oxide reductase (EC 1.7.99.6)
  nosD (SMa1183): Nitrous oxide reductase maturation protein NosD
  nosF (SMa1184): Nitrous oxide reductase maturation protein NosF (ATPase)
  nosY (SMa1185): Nitrous oxide reductase maturation transmembrane protein NosY
  nosL (SMa1186): Nitrous oxide reductase maturation protein, outer-membrane lipoprotein NosL
  nosX (SMa1188): Nitrous oxide reductase maturation periplasmic protein NosX
Operon ccoN-ccoO-ccoQ-ccoP
  Site: CACTTGATCTGGATCAAGGT at -109 (score 5.7)
  ccoN (SMa1220): Cytochrome c oxidase subunit CcoN (EC 1.9.3.1)
  ccoO (SMa1216): Cytochrome c oxidase subunit CcoO (EC 1.9.3.1)
  ccoQ (SMa1214): Cytochrome c oxidase subunit CcoQ (EC 1.9.3.1)
  ccoP (SMa1213): Cytochrome c oxidase subunit CcoP (EC 1.9.3.1)
Operon nirK-nirV
  Sites: TCTTTGACAATTGGCAAAGA at -192 (score 3.6); TGTTTGTTCCACCTCAAAGA at -91 (score 4.5)
  nirK (SMa1250): Copper-containing nitrite reductase (EC 1.7.2.1)
  nirV (SMa1247): Nitrite reductase accessory protein NirV
Operon paz
  Site: TATTTGACAAGCATCAAAGA at -92 (score 4.7)
  paz (SMa1243): pseudoazurin
Operon ccoG-ccoH-ccoI-ccoS
  Site: GACTTGACGCAGATCAAGGT at -82 (score 5.3)
  ccoG (SMa1211): Type cbb3 cytochrome oxidase biogenesis protein CcoG, involved in Cu oxidation
  ccoH (SMa1210): Type cbb3 cytochrome oxidase biogenesis protein CcoH
  ccoI (SMa1209): Type cbb3 cytochrome oxidase biogenesis protein CcoI; Copper-translocating P-type ATPase (EC 3.6.3.4)
  ccoS (SMa1208): Type cbb3 cytochrome oxidase biogenesis protein CcoS, involved in heme b insertion

Regulon: FnrN/FixK/AadR regulon
Biological process: Oxidative stress response; Nitrogen fixation
Effector: Oxygen
Regulator family: CRP
Regulator locus tag: SMa1225, SMa1141, SMa0762, SMa0662
Regulog: FnrN/FixK/AadR - Rhizobiales
